Organism: Actinobacillus succinogenes 130Z
Source: RegPrecise 3
Regulator type: Transcription factor
Regulation mode: activator (repressor)
Size: 47 genes in 14 operons
Method: comparative genomics reconstruction; positions are relative to the first gene's start codon

Regulated operons:
Operon frdA-frdB-frdC-frdD
  Site: TAGTTAAAAAGAGGTA at -121 (score 3.7)
  frdA (Asuc_1813): Fumarate reductase subunit A (EC 1.3.5.4)
  frdB (Asuc_1814): Fumarate reductase subunit B (EC 1.3.5.4)
  frdC (Asuc_1815): Fumarate reductase subunit C (EC 1.3.5.4)
  frdD (Asuc_1816): Fumarate reductase subunit D (EC 1.3.5.4)
Operon mdh
  Site: TACCCAGTTCAAGTTA at -39 (score 3.7)
  mdh (Asuc_1612): Malate dehydrogenase (EC 1.1.1.37)
Operon pckA
  Site: TAACATTTTTTAGGTA at -78 (score 4.5)
  pckA (Asuc_0221): Phosphoenolpyruvate carboxykinase (EC 4.1.1.49)
Operon hcp-hcr
  Site: TACCTCATAATAAGTA at -152 (score 4.3)
  hcp (Asuc_0352): Hydroxylamine reductase (EC 1.7.-.-)
  hcr (Asuc_0351): NADH oxidoreductase hcr (EC 1.-.-.-)
Operon ccmA-ccmB-ccmC-ccmD-ccmE-ccmF-ccmG-ccmH-ccmH
  Site: TACCTCTAAATGGTTA at -93 (score 4.8)
  ccmA (Asuc_0843): ABC transporter involved in cytochrome c biogenesis, ATPase component CcmA
  ccmB (Asuc_0844): ABC transporter involved in cytochrome c biogenesis, CcmB subunit
  ccmC (Asuc_0845): Cytochrome c-type biogenesis protein CcmC, putative heme lyase for CcmE
  ccmD (Asuc_0846): Cytochrome c-type biogenesis protein CcmD, interacts with CcmCE
  ccmE (Asuc_0847): Cytochrome c-type biogenesis protein CcmE, heme chaperone
  ccmF (Asuc_0848): Cytochrome c heme lyase, subunit CcmF
  ccmG (Asuc_0849): Cytochrome c-type biogenesis protein CcmG/DsbE, thiol:disulfide oxidoreductase
  ccmH (Asuc_0850): Cytochrome c heme lyase, subunit CcmH
  ccmH (Asuc_0851): Cytochrome c heme lyase, subunit CcmH
Operon norB
  Site: TACCTATTTTTGAGTG at -139 (score 4.3)
  norB (Asuc_1602): Nitric-oxide reductase (EC 1.7.99.7), quinol-dependent
Operon adhE
  Site: TACCTCTAAAGAAGTA at -69 (score 4.5)
  adhE (Asuc_0591): Alcohol dehydrogenase (EC 1.1.1.1); Acetaldehyde dehydrogenase (EC 1.2.1.10)
Operon hybO-hybA-hybB-hybC-hybD-hybE-hybG
  Site: TTCTCATTTATAATTA at -146 (score 3.7)
  hybO (Asuc_1277): Hydrogenase II, small subunit (EC 1.12.99.6)
  hybA (Asuc_1278): Hydrogenase II, FeS ferredoxin-type component (EC 1.12.99.6)
  hybB (Asuc_1279): Hydrogenase II, cytochrome b type component (EC 1.12.99.6)
  hybC (Asuc_1280): Hydrogenase II, large subunit (EC 1.12.99.6)
  hybD (Asuc_1281): Hydrogenase II, predicted maturation peptidase (EC 1.12.99.6)
  hybE (Asuc_1282): Hydrogenase II, maturation chaperone (EC 1.12.99.6)
  hybG (Asuc_1283): Hydrogenase II, accessory protein (EC 1.12.99.6)
Operon torY-torZ
  Site: TACCCCTATTGGGGTG at -47 (score 4.4)
  torY (Asuc_1915): Biotin sulfoxide reductase, cytochrome c-type
  torZ (Asuc_1914): Biotin sulfoxide reductase
Operon arcA
  Site: TACCCCATATTAGGGA at -42 (score 4.2)
  arcA (Asuc_0879): Anaerobic metabolism transcriptional regulator arcA, OmpR family
Operon napF-napD-napA-napG-napH-napB-napC
  Site: TACCCCATGATAGGTA at -76 (score 4.2)
  napF (Asuc_2040): Periplasmic nitrate reductase, ferredoxin-type protein NapF
  napD (Asuc_2039): Periplasmic nitrate reductase component NapD
  napA (Asuc_2038): Periplasmic nitrate reductase precursor (EC 1.7.99.4)
  napG (Asuc_2037): Periplasmic nitrate reductase, ferredoxin-type protein NapG
  napH (Asuc_2036): Periplasmic nitrate reductase, polyferredoxin NapH
  napB (Asuc_2035): Nitrate reductase cytochrome c550-type subunit
  napC (Asuc_2034): Cytochrome c-type protein NapC
Operon nrfA-nrfB-nrfC-nrfD-nrfE-nrfX-nrfF-nrfG-yhiN
  Sites: TAACTTATTATAGTTA at -377 (score 4.7); TACCTATTGTTAGGTA at -321 (score 4.6)
  nrfA (Asuc_0704): Nitrite reductase, cytochrome c(552)
  nrfB (Asuc_0705): Cytochrome c-type protein NrfB precursor
  nrfC (Asuc_0706): Nitrite reductase, Fe-S center subunit
  nrfD (Asuc_0707): Nitrite reductase, NrfD component
  nrfE (Asuc_0708): Nitrite reductase, cytochrome c-type heme lyase subunit nrfE
  nrfX (Asuc_0709): Nitrite reductase, predicted component NrfX
  nrfF (Asuc_0710): Nitrite reductase, cytochrome c-type heme lyase subunit nrfF
  nrfG (Asuc_0711): Nitrite reductase, cytochrome c-type heme lyase subunit nrfG
  yhiN (Asuc_0712): Predicted oxydoreductase
Operon eno
  Sites: TACTATATTTGAGTTA at -52 (score 4.2); TACCCATTTTAGATTA at -34 (score 3.9)
  eno (Asuc_2051): Enolase (EC 4.2.1.11)
Operon lctP
  Site: TACCTAGATAGAGTGA at -134 (score 4.3)
  lctP (Asuc_1970): L-lactate permease

Regulon: NarP regulon
Biological process: Nitrate and nitrite respiration
Effector: Nitrite; Nitrate
Regulator family: LuxR
Regulator locus tag: Asuc_0362
Regulog: NarP - Pasteurellales
